MNXR181820: aldehyde dehydrogenase [NAD(P)+]

Reaction: decanoate + NADH = (S)-(-)-citronellal + NAD(+) + H2O
Not balanced or not checked.
Compounds:
- decanoate (MNXM1043; chebi:27689), C10H19O2, charge -1, SMILES CCCCCCCCCC(=O)[O-]
- NADH (MNXM10; chebi:57945), C21H27N7O14P2, charge -2, SMILES NC(=O)C1=CN([C@@H]2O[C@H](COP(=O)([O-])OP(=O)([O-])OC[C@H]3O[C@@H](N4C=NC5=C4N=CN=C5N)[C@H](O)[C@@H]3O)[C@@H](O)[C@H]2O)C=CC1
- (S)-(-)-citronellal (MNXM6560; chebi:368), C10H18O, charge 0, SMILES CC(C)=CCC[C@H](C)CC=O
- NAD(+) (MNXM8; chebi:57540), C21H26N7O14P2, charge -1, SMILES NC(=O)C1=CC=C[N+]([C@@H]2O[C@H](COP(=O)([O-])OP(=O)([O-])OC[C@H]3O[C@@H](N4C=NC5=C4N=CN=C5N)[C@H](O)[C@@H]3O)[C@@H](O)[C@H]2O)=C1
- H2O (WATER; mnx:WATER), H2O, charge 0, SMILES [H]O[H]
EC numbers: 1.2.1.5 (aldehyde dehydrogenase [NAD(P)(+)])

The same reaction in each source database:
- ModelSEED rxn36504 (aldehyde dehydrogenase [NAD(P)+]; ALDEHYDE-DEHYDROGENASE-NADORNOP+-RXN.c.metaexp.CPD-3617_CPD-7986_NAD_NADH; ALDH; aldehyde:NAD(P)+ oxidoreductase): H2O + NAD + (S)-(-)-Citronellal = NADH + Decanoate
